EC 2.5.1.87: ditrans,polycis-polyprenyl diphosphate synthase [(2E,6E)-farnesyl diphosphate specific]

Other names: dehydrodolichyl diphosphate synthase 1; Rer2p Z-prenyltransferase
Class: Transferases (EC 2.-.-.-) > Transferring alkyl or aryl groups, other than methyl groups (EC 2.5.-.-) > Transferring alkyl or aryl groups, other than methyl groups (EC 2.5.1.-)
Reaction catalysed:
- n isopentenyl diphosphate + (2E,6E)-farnesyl diphosphate = a di-trans,poly-cis-polyprenyl diphosphate + n diphosphate
Rhea reactions: n isopentenyl diphosphate + (2E,6E)-farnesyl diphosphate = a di-trans,poly-cis-polyprenyl diphosphate + n diphosphate (RHEA:53008)
Comments:
- The enzyme is involved in biosynthesis of dolichol (a long-chain polyprenol) with a saturated alpha-isoprene unit, which serves as a glycosyl carrier in protein glycosylation.
- The yeast Saccharomyces cerevisiae has two different enzymes that catalyze this reaction.
- Rer2p synthesizes a well-defined family of polyprenols of 13-18 isoprene residues with dominating C80 (16 isoprene residues) extending to C120, while Srt1p synthesizes mainly polyprenol with 22 isoprene subunits.
- Largest Srt1p products reach C290.
- The enzyme from Arabidopsis thaliana catalyzes the formation of polyprenyl diphosphates with predominant carbon number C120.
Cofactors recorded on its proteins: Mg(2+) (18), Mn(2+) (1)
Pathways recorded on its proteins:
- Protein modification; protein glycosylation (11)
- Lipid metabolism (4)

Swiss-Prot proteins (18 in 12 organisms):
- Arabidopsis thaliana (Mouse-ear cress): DPS (O80458)
- Danio rerio (Zebrafish) (Brachydanio rerio): nus1 (Q6DHR8)
- Homo sapiens (Human): DHDDS (Q86SQ9), NUS1 (Q96E22)
- Mus musculus (Mouse): Dhdds (Q99KU1), Nus1 (Q99LJ8)
- Mycobacterium bovis (strain ATCC BAA-935 / AF2122/97): uppS (P60478)
- Mycobacterium leprae (strain TN): uppS (P38119)
- Mycobacterium tuberculosis (strain ATCC 25618 / H37Rv): uppS (P9WFF7)
- Mycobacterium tuberculosis (strain CDC 1551 / Oshkosh): uppS (P9WFF6)
- Mycolicibacterium smegmatis (strain ATCC 700084 / mc(2)155) (Mycobacterium smegmatis): uppS (A0R0S4)
- Saccharomyces cerevisiae (strain ATCC 204508 / S288c) (Baker's yeast): RER2 (P35196), SRT1 (Q03175), NUS1 (Q12063)
- Schizosaccharomyces pombe (strain 972 / ATCC 24843) (Fission yeast): nus1 (Q9Y7K8), SPAC4D7.04c (O14171)
- Solanum lycopersicum (Tomato) (Lycopersicon esculentum): CPT3 (K7WCI9), CPT5 (K7X479)
